MNXR171576: reaction in the MetaNetX namespace

Reaction: a 5'-end phospho-ribonucleoside in mRNA + NAD(+) = a 5'-end NAD(+)-phospho-ribonucleoside in mRNA + H2O
Not balanced or not checked.
Compounds:
- a 5'-end phospho-ribonucleoside in mRNA (MNXM1091138; rheaG:15692)
- NAD(+) (MNXM8; chebi:57540), C21H26N7O14P2, charge -1, SMILES NC(=O)C1=CC=C[N+]([C@@H]2O[C@H](COP(=O)([O-])OP(=O)([O-])OC[C@H]3O[C@@H](N4C=NC5=C4N=CN=C5N)[C@H](O)[C@@H]3O)[C@@H](O)[C@H]2O)=C1
- a 5'-end NAD(+)-phospho-ribonucleoside in mRNA (MNXM1091142; rheaG:15698)
- H2O (WATER; mnx:WATER), H2O, charge 0, SMILES [H]O[H]

The same reaction in each source database:
- Rhea 60880: a 5'-end NAD(+)-phospho-ribonucleoside in mRNA + H2O = a 5'-end phospho-ribonucleoside in mRNA + NAD(+) + H(+)
